Pathway: terpenoid biosynthesis
Organism: Arthrobotrys oligospora (strain ATCC 24927 / CBS 115.81 / DSM 1491) (Nematode-trapping fungus) (Didymozoophaga oligospora)

Class: Secondary metabolite biosynthesis

Member: Acetyltransferase AOL_s00215g273, gene AOL_s00215g273, UniProt G1XTZ4, EC 2.3.1.-
  Location: Membrane; Multi-pass membrane protein
  Function: Acetyltransferase; part of the gene cluster that mediates the biosynthesis of sesquiterpenyl epoxy-cyclohexenoids (SECs) such as anthrobotrisins and arthrosporols, metabolites that possess a novel hybrid carbon skeleton consisting of a polyketide-derived epoxycyclohexenol combined with a terpenoid-derived monocyclic sesquiterpenol substructure (PKS-PTS hybrid) (PubMed:33823587). The SEC pathway plays an important role for fungal soil colonization via decreasing fungal nematode-capturing ability (PubMed:33823587). The role of the acetyltransferase in SEC biosynthesis has still to be determined (Probable). The pathway begins with the biosynthesis of 6-methylsalicylic acid (6-MSA), the first precursor of the polyketide-derived epoxycyclohexenol in arthrosporols, by the polyketide synthase (PKS) AOL_s00215g283 via condensation of 1 acetate and 3 malonate units. The 6-methylsalicylic acid decarboxylase AOL_s00215g281 then catalyzes the decarboxylation of 6-methylsalicylic acid to yield m-cresol. The cytochrome P450 monooxygenase AOL_s00215g282 further oxidizes m-cresol to yield toluquinol. With the assistance of the oxidoreductase AOL_s00215g277, the polyprenyl transferase AOL_s00215g276 catalyzes the farnesylation of toluquinol to produce farnesyl hydroquinone, the hybrid precursor for biosynthesis of SECs. Farnesyl hydroquinone undergoes epoxidation and then subsequent dehydrogenation to form farnesyl epoxy-quinone, the first and simplest SEC. The cytochrome P450 monooxygenase AOL_s00215g278 and the FAD-dependent monooxygenase AOL_s00215g279 might be involved in the oxygenation of the phenol moiety, most likely in the epoxy formation. The cytochrome P450 monooxygenases AOL_s00215g274 and AOL_s00215g280 are involved in specific regional ketone reductions at respectively C-4 and C-1 of farnesyl epoxy-quinone PubMed:33823587 (Probable).
  Evidence for the pathway: curator inference (PMID:33823587)
Member: Short chain dehydrogenase AOL_s00215g274, gene AOL_s00215g274, UniProt G1XTZ5, EC 1.1.1.-
  Function: Short chain dehydrogenase; part of the gene cluster that mediates the biosynthesis of sesquiterpenyl epoxy-cyclohexenoids (SECs) such as anthrobotrisins and arthrosporols, metabolites that possess a novel hybrid carbon skeleton consisting of a polyketide-derived epoxycyclohexenol combined with a terpenoid-derived monocyclic sesquiterpenol substructure (PKS-PTS hybrid) (PubMed:28692300, PubMed:33823587). The SEC pathway plays an important role for fungal soil colonization via decreasing fungal nematode-capturing ability (PubMed:33823587). Within the pathway, the cytochrome P450 monooxygenase AOL_s00215g274 is involved in specific regional ketone reductions at C-4 of farnesyl epoxy-quinone (PubMed:28692300, PubMed:33823587). The pathway begins with the biosynthesis of 6-methylsalicylic acid (6-MSA), the first precursor of the polyketide-derived epoxycyclohexenol in arthrosporols, by the polyketide synthase (PKS) AOL_s00215g283 via condensation of 1 acetate and 3 malonate units. The 6-methylsalicylic acid decarboxylase AOL_s00215g281 then catalyzes the decarboxylation of 6-methylsalicylic acid to yield m-cresol. The cytochrome P450 monooxygenase AOL_s00215g282 further oxidizes m-cresol to yield toluquinol. With the assistance of the oxidoreductase AOL_s00215g277, the polyprenyl transferase AOL_s00215g276 catalyzes the farnesylation of toluquinol to produce farnesyl hydroquinone, the hybrid precursor for biosynthesis of SECs. Farnesyl hydroquinone undergoes epoxidation and then subsequent dehydrogenation to form farnesyl epoxy-quinone, the first and simplest SEC. The cytochrome P450 monooxygenase AOL_s00215g278 and the FAD-dependent monooxygenase AOL_s00215g279 might be involved in the oxygenation of the phenol moiety, most likely in the epoxy formation. The cytochrome P450 monooxygenases AOL_s00215g274 and AOL_s00215g280 are involved in specific regional ketone reductions at respectively C-4 and C-1 of farnesyl epoxy-quinone PubMed:33823587 (Probable).
  Evidence for the pathway: experimental (PMID:33823587)
Member: Polyprenyl transferase AOL_s00215g276, gene AOL_s00215g276, UniProt G1XTZ7, EC 2.5.1.-
  Cofactors: Mg(2+)
  Location: Membrane; Multi-pass membrane protein
  Function: Polyprenyl transferase; part of the gene cluster that mediates the biosynthesis of sesquiterpenyl epoxy-cyclohexenoids (SECs) such as anthrobotrisins and arthrosporols, metabolites that possess a novel hybrid carbon skeleton consisting of a polyketide-derived epoxycyclohexenol combined with a terpenoid-derived monocyclic sesquiterpenol substructure (PKS-PTS hybrid) (PubMed:28692300, PubMed:33823587). The SEC pathway plays an important role for fungal soil colonization via decreasing fungal nematode-capturing ability (PubMed:33823587). Within the pathway, the polyprenyl transferase catalyzes the farnesylation of toluquinol to yield farnesyl hydroquinone, the first hybrid precursor for biosynthesis of SECs, and farnesyl quinone (34) might be the key precursor for the epoxy ring formation (PubMed:28692300, PubMed:33823587). The pathway begins with the biosynthesis of 6-methylsalicylic acid (6-MSA), the first precursor of the polyketide-derived epoxycyclohexenol in arthrosporols, by the polyketide synthase (PKS) AOL_s00215g283 via condensation of 1 acetate and 3 malonate units. The 6-methylsalicylic acid decarboxylase AOL_s00215g281 then catalyzes the decarboxylation of 6-methylsalicylic acid to yield m-cresol. The cytochrome P450 monooxygenase AOL_s00215g282 further oxidizes m-cresol to yield toluquinol. With the assistance of the oxidoreductase AOL_s00215g277, the polyprenyl transferase AOL_s00215g276 catalyzes the farnesylation of toluquinol to produce farnesyl hydroquinone, the hybrid precursor for biosynthesis of SECs. Farnesyl hydroquinone undergoes epoxidation and then subsequent dehydrogenation to form farnesyl epoxy-quinone, the first and simplest SEC. The cytochrome P450 monooxygenase AOL_s00215g278 and the FAD-dependent monooxygenase AOL_s00215g279 might be involved in the oxygenation of the phenol moiety, most likely in the epoxy formation. The cytochrome P450 monooxygenases AOL_s00215g274 and AOL_s00215g280 are involved in specific regional ketone reductions at respectively C-4 and C-1 of farnesyl epoxy-quinone PubMed:33823587 (Probable).
  Evidence for the pathway: experimental (PMID:33823587)
Member: Oxidoreductase AOL_s00215g277, gene AOL_s00215g277, UniProt G1XTZ8, EC 1.-.-.-
  Location: Membrane; Single-pass membrane protein
  Function: Oxidoreductase; part of the gene cluster that mediates the biosynthesis of sesquiterpenyl epoxy-cyclohexenoids (SECs) such as anthrobotrisins and arthrosporols, metabolites that possess a novel hybrid carbon skeleton consisting of a polyketide-derived epoxycyclohexenol combined with a terpenoid-derived monocyclic sesquiterpenol substructure (PKS-PTS hybrid) (PubMed:33823587). The SEC pathway plays an important role for fungal soil colonization via decreasing fungal nematode-capturing ability (PubMed:33823587). Within the pathway, the oxidoreductase AOL_s00215g277 seems to play a role in the farnesylation step of toluquinol to produce farnesyl hydroquinone, the hybrid precursor for biosynthesis of SECs (PubMed:33823587). The pathway begins with the biosynthesis of 6-methylsalicylic acid (6-MSA), the first precursor of the polyketide-derived epoxycyclohexenol in arthrosporols, by the polyketide synthase (PKS) AOL_s00215g283 via condensation of 1 acetate and 3 malonate units. The 6-methylsalicylic acid decarboxylase AOL_s00215g281 then catalyzes the decarboxylation of 6-methylsalicylic acid to yield m-cresol. The cytochrome P450 monooxygenase AOL_s00215g282 further oxidizes m-cresol to yield toluquinol. With the assistance of the oxidoreductase AOL_s00215g277, the polyprenyl transferase AOL_s00215g276 catalyzes the farnesylation of toluquinol to produce farnesyl hydroquinone, the hybrid precursor for biosynthesis of SECs. Farnesyl hydroquinone undergoes epoxidation and then subsequent dehydrogenation to form farnesyl epoxy-quinone, the first and simplest SEC. The cytochrome P450 monooxygenase AOL_s00215g278 and the FAD-dependent monooxygenase AOL_s00215g279 might be involved in the oxygenation of the phenol moiety, most likely in the epoxy formation. The cytochrome P450 monooxygenases AOL_s00215g274 and AOL_s00215g280 are involved in specific regional ketone reductions at respectively C-4 and C-1 of farnesyl epoxy-quinone PubMed:33823587 (Probable).
  Evidence for the pathway: experimental (PMID:33823587)
Member: Cytochrome P450 monooxygenase AOL_s00215g278, gene AOL_s00215g278, UniProt G1XTZ9, EC 1.-.-.-
  Cofactors: heme
  Function: Cytochrome P450 monooxygenase; part of the gene cluster that mediates the biosynthesis of sesquiterpenyl epoxy-cyclohexenoids (SECs) such as anthrobotrisins and arthrosporols, metabolites that possess a novel hybrid carbon skeleton consisting of a polyketide-derived epoxycyclohexenol combined with a terpenoid-derived monocyclic sesquiterpenol substructure (PKS-PTS hybrid) (PubMed:28692300, PubMed:33823587). The SEC pathway plays an important role for fungal soil colonization via decreasing fungal nematode-capturing ability (PubMed:33823587). Within the pathway, the cytochrome P450 monooxygenase AOL_s00215g278 plays a role in the oxygenation of the phenol moiety, most likely in the epoxy formation (PubMed:28692300, PubMed:33823587). The pathway begins with the biosynthesis of 6-methylsalicylic acid (6-MSA), the first precursor of the polyketide-derived epoxycyclohexenol in arthrosporols, by the polyketide synthase (PKS) AOL_s00215g283 via condensation of 1 acetate and 3 malonate units. The 6-methylsalicylic acid decarboxylase AOL_s00215g281 then catalyzes the decarboxylation of 6-methylsalicylic acid to yield m-cresol. The cytochrome P450 monooxygenase AOL_s00215g282 further oxidizes m-cresol to yield toluquinol. With the assistance of the oxidoreductase AOL_s00215g277, the polyprenyl transferase AOL_s00215g276 catalyzes the farnesylation of toluquinol to produce farnesyl hydroquinone, the hybrid precursor for biosynthesis of SECs. Farnesyl hydroquinone undergoes epoxidation and then subsequent dehydrogenation to form farnesyl epoxy-quinone, the first and simplest SEC. The cytochrome P450 monooxygenase AOL_s00215g278 and the FAD-dependent monooxygenase AOL_s00215g279 might be involved in the oxygenation of the phenol moiety, most likely in the epoxy formation. The cytochrome P450 monooxygenases AOL_s00215g274 and AOL_s00215g280 are involved in specific regional ketone reductions at respectively C-4 and C-1 of farnesyl epoxy-quinone PubMed:33823587 (Probable).
  Evidence for the pathway: experimental (PMID:33823587)
Member: FAD-dependent monooxygenase AOL_s00215g279, gene AOL_s00215g279, UniProt G1XU00, EC 1.-.-.-
  Function: FAD-dependent monooxygenase; part of the gene cluster that mediates the biosynthesis of sesquiterpenyl epoxy-cyclohexenoids (SECs) such as anthrobotrisins and arthrosporols, metabolites that possess a novel hybrid carbon skeleton consisting of a polyketide-derived epoxycyclohexenol combined with a terpenoid-derived monocyclic sesquiterpenol substructure (PKS-PTS hybrid) (PubMed:33823587). The SEC pathway plays an important role for fungal soil colonization via decreasing fungal nematode-capturing ability (PubMed:33823587). Within the pathway, the FAD-dependent monooxygenase AOL_s00215g279 plays a role in the oxygenation of the phenol moiety, most likely in the epoxy formation (PubMed:33823587). The pathway begins with the biosynthesis of 6-methylsalicylic acid (6-MSA), the first precursor of the polyketide-derived epoxycyclohexenol in arthrosporols, by the polyketide synthase (PKS) AOL_s00215g283 via condensation of 1 acetate and 3 malonate units. The 6-methylsalicylic acid decarboxylase AOL_s00215g281 then catalyzes the decarboxylation of 6-methylsalicylic acid to yield m-cresol. The cytochrome P450 monooxygenase AOL_s00215g282 further oxidizes m-cresol to yield toluquinol. With the assistance of the oxidoreductase AOL_s00215g277, the polyprenyl transferase AOL_s00215g276 catalyzes the farnesylation of toluquinol to produce farnesyl hydroquinone, the hybrid precursor for biosynthesis of SECs. Farnesyl hydroquinone undergoes epoxidation and then subsequent dehydrogenation to form farnesyl epoxy-quinone, the first and simplest SEC. The cytochrome P450 monooxygenase AOL_s00215g278 and the FAD-dependent monooxygenase AOL_s00215g279 might be involved in the oxygenation of the phenol moiety, most likely in the epoxy formation. The cytochrome P450 monooxygenases AOL_s00215g274 and AOL_s00215g280 are involved in specific regional ketone reductions at respectively C-4 and C-1 of farnesyl epoxy-quinone PubMed:33823587 (Probable).
  Evidence for the pathway: experimental (PMID:33823587)
Member: Cytochrome P450 monooxygenase AOL_s00215g280, gene AOL_s00215g280, UniProt G1XU01, EC 1.-.-.-
  Cofactors: heme
  Location: Membrane; Single-pass membrane protein
  Function: Cytochrome P450 monooxygenase; part of the gene cluster that mediates the biosynthesis of sesquiterpenyl epoxy-cyclohexenoids (SECs) such as anthrobotrisins and arthrosporols, metabolites that possess a novel hybrid carbon skeleton consisting of a polyketide-derived epoxycyclohexenol combined with a terpenoid-derived monocyclic sesquiterpenol substructure (PKS-PTS hybrid) (PubMed:28475838, PubMed:28692300, PubMed:33823587). The SEC pathway plays an important role for fungal soil colonization via decreasing fungal nematode-capturing ability (PubMed:33823587). Within the pathway, the cytochrome P450 monooxygenase AOL_s00215g280 is involved in specific regional ketone reductions at C-1 of farnesyl epoxy-quinone (PubMed:28692300). AOL_s00215g280 is not only involved in the biosynthesis for arthrosporols but also attributed to the regulation in trap formation and fungal predatory ability (PubMed:28475838). The pathway begins with the biosynthesis of 6-methylsalicylic acid (6-MSA), the first precursor of the polyketide-derived epoxycyclohexenol in arthrosporols, by the polyketide synthase (PKS) AOL_s00215g283 via condensation of 1 acetate and 3 malonate units. The 6-methylsalicylic acid decarboxylase AOL_s00215g281 then catalyzes the decarboxylation of 6-methylsalicylic acid to yield m-cresol. The cytochrome P450 monooxygenase AOL_s00215g282 further oxidizes m-cresol to yield toluquinol. With the assistance of the oxidoreductase AOL_s00215g277, the polyprenyl transferase AOL_s00215g276 catalyzes the farnesylation of toluquinol to produce farnesyl hydroquinone, the hybrid precursor for biosynthesis of SECs. Farnesyl hydroquinone undergoes epoxidation and then subsequent dehydrogenation to form farnesyl epoxy-quinone, the first and simplest SEC. The cytochrome P450 monooxygenase AOL_s00215g278 and the FAD-dependent monooxygenase AOL_s00215g279 might be involved in the oxygenation of the phenol moiety, most likely in the epoxy formation. The cytochrome P450 monooxygenases AOL_s00215g274 and AOL_s00215g280 are involved in specific regional ketone reductions at respectively C-4 and C-1 of farnesyl epoxy-quinone PubMed:33823587 (Probable).
  Evidence for the pathway: experimental (PMID:28475838, PMID:33823587)
Member: 6-methylsalicylic acid decarboxylase, gene AOL_s00215g281, UniProt G1XU02, EC 4.1.1.52
  6-methylsalicylate + H(+) => 3-methylphenol + CO2 [RHEA:23112] PMID:27723963
  Function: 6-methylsalicylic acid decarboxylase; part of the gene cluster that mediates the biosynthesis of sesquiterpenyl epoxy-cyclohexenoids (SECs) such as anthrobotrisins and arthrosporols, metabolites that possess a novel hybrid carbon skeleton consisting of a polyketide-derived epoxycyclohexenol combined with a terpenoid-derived monocyclic sesquiterpenol substructure (PKS-PTS hybrid) (PubMed:27723963, PubMed:33823587). The SEC pathway plays an important role for fungal soil colonization via decreasing fungal nematode-capturing ability (PubMed:33823587). Within the pathway, the 6-methylsalicylic acid decarboxylase AOL_s00215g281 catalyzes the decarboxylation of 6-methylsalicylic acid to yield m-cresol (PubMed:27723963, PubMed:33823587). The pathway begins with the biosynthesis of 6-methylsalicylic acid (6-MSA), the first precursor of the polyketide-derived epoxycyclohexenol in arthrosporols, by the polyketide synthase (PKS) AOL_s00215g283 via condensation of 1 acetate and 3 malonate units. The 6-methylsalicylic acid decarboxylase AOL_s00215g281 then catalyzes the decarboxylation of 6-methylsalicylic acid to yield m-cresol. The cytochrome P450 monooxygenase AOL_s00215g282 further oxidizes m-cresol to yield toluquinol. With the assistance of the oxidoreductase AOL_s00215g277, the polyprenyl transferase AOL_s00215g276 catalyzes the farnesylation of toluquinol to produce farnesyl hydroquinone, the hybrid precursor for biosynthesis of SECs. Farnesyl hydroquinone undergoes epoxidation and then subsequent dehydrogenation to form farnesyl epoxy-quinone, the first and simplest SEC. The cytochrome P450 monooxygenase AOL_s00215g278 and the FAD-dependent monooxygenase AOL_s00215g279 might be involved in the oxygenation of the phenol moiety, most likely in the epoxy formation. The cytochrome P450 monooxygenases AOL_s00215g274 and AOL_s00215g280 are involved in specific regional ketone reductions at respectively C-4 and C-1 of farnesyl epoxy-quinone PubMed:33823587 (Probable).
  Evidence for the pathway: experimental (PMID:27723963, PMID:33823587)
Member: Cytochrome P450 monooxygenase AOL_s00215g282, gene AOL_s00215g282, UniProt G1XU03, EC 1.-.-.-
  Cofactors: heme
  Location: Membrane; Single-pass membrane protein
  Function: Cytochrome P450 monooxygenase; part of the gene cluster that mediates the biosynthesis of sesquiterpenyl epoxy-cyclohexenoids (SECs) such as anthrobotrisins and arthrosporols, metabolites that possess a novel hybrid carbon skeleton consisting of a polyketide-derived epoxycyclohexenol combined with a terpenoid-derived monocyclic sesquiterpenol substructure (PKS-PTS hybrid) (PubMed:27723963, PubMed:33823587). The SEC pathway plays an important role for fungal soil colonization via decreasing fungal nematode-capturing ability (PubMed:33823587). Within the pathway, the cytochrome P450 monooxygenase AOL_s00215g282 acts as a m-cresol hydrolase that converts m-cresol to toluquinol (PubMed:27723963, PubMed:33823587). The pathway begins with the biosynthesis of 6-methylsalicylic acid (6-MSA), the first precursor of the polyketide-derived epoxycyclohexenol in arthrosporols, by the polyketide synthase (PKS) AOL_s00215g283 via condensation of 1 acetate and 3 malonate units. The 6-methylsalicylic acid decarboxylase AOL_s00215g281 then catalyzes the decarboxylation of 6-methylsalicylic acid to yield m-cresol. The cytochrome P450 monooxygenase AOL_s00215g282 further oxidizes m-cresol to yield toluquinol. With the assistance of the oxidoreductase AOL_s00215g277, the polyprenyl transferase AOL_s00215g276 catalyzes the farnesylation of toluquinol to produce farnesyl hydroquinone, the hybrid precursor for biosynthesis of SECs. Farnesyl hydroquinone undergoes epoxidation and then subsequent dehydrogenation to form farnesyl epoxy-quinone, the first and simplest SEC. The cytochrome P450 monooxygenase AOL_s00215g278 and the FAD-dependent monooxygenase AOL_s00215g279 might be involved in the oxygenation of the phenol moiety, most likely in the epoxy formation. The cytochrome P450 monooxygenases AOL_s00215g274 and AOL_s00215g280 are involved in specific regional ketone reductions at respectively C-4 and C-1 of farnesyl epoxy-quinone PubMed:33823587 (Probable).
  Evidence for the pathway: experimental (PMID:27723963, PMID:33823587)
Member: 6-methylsalicylic acid synthase AOL_s00215g283, gene AOL_s00215g283, UniProt G1XU04, EC 2.3.1.165
  3 malonyl-CoA + acetyl-CoA + NADPH + 3 H(+) => 6-methylsalicylate + 3 CO2 + NADP(+) + 4 CoA + H2O [RHEA:12240] PMID:26422178
  Evidence for the pathway: experimental (PMID:26422178, PMID:33823587)
